A mathematical model

669. R669: iS1YpPeHmAmBmm + PQ <=> iS1YpPeHmAmB + PQH
   rate = k1_669 * iS1YpPeHmAmBmm * PQ - k2_669 * iS1YpPeHmAmB * PQH
   with k1_669 = 250, k2_669 = 250
670. R670: S2YPeHmAmBmm + PQ <=> S2YPeHmAmB + PQH
   rate = k1_670 * S2YPeHmAmBmm * PQ - k2_670 * S2YPeHmAmB * PQH
   with k1_670 = 250, k2_670 = 250
671. R671: S2YpPeHmAmBmm + PQ <=> S2YpPeHmAmB + PQH
   rate = k1_671 * S2YpPeHmAmBmm * PQ - k2_671 * S2YpPeHmAmB * PQH
   with k1_671 = 250, k2_671 = 250
672. R672: iS2YpPeHmAmBmm + PQ <=> iS2YpPeHmAmB + PQH
   rate = k1_672 * iS2YpPeHmAmBmm * PQ - k2_672 * iS2YpPeHmAmB * PQH
   with k1_672 = 250, k2_672 = 250
673. R673: S3YPeHmAmBmm + PQ <=> S3YPeHmAmB + PQH
   rate = k1_673 * S3YPeHmAmBmm * PQ - k2_673 * S3YPeHmAmB * PQH
   with k1_673 = 250, k2_673 = 250
674. R674: S3YpPeHmAmBmm + PQ <=> S3YpPeHmAmB + PQH
   rate = k1_674 * S3YpPeHmAmBmm * PQ - k2_674 * S3YpPeHmAmB * PQH
   with k1_674 = 250, k2_674 = 250
675. R675: iS3YpPeHmAmBmm + PQ <=> iS3YpPeHmAmB + PQH
   rate = k1_675 * iS3YpPeHmAmBmm * PQ - k2_675 * iS3YpPeHmAmB * PQH
   with k1_675 = 250, k2_675 = 250
676. R676: S0YPeHmABmm + PQ <=> S0YPeHmAB + PQH
   rate = k1_676 * S0YPeHmABmm * PQ - k2_676 * S0YPeHmAB * PQH
   with k1_676 = 250, k2_676 = 250
677. R677: S0YpPeHmABmm + PQ <=> S0YpPeHmAB + PQH
   rate = k1_677 * S0YpPeHmABmm * PQ - k2_677 * S0YpPeHmAB * PQH
   with k1_677 = 250, k2_677 = 250
678. R678: iS0YpPeHmABmm + PQ <=> iS0YpPeHmAB + PQH
   rate = k1_678 * iS0YpPeHmABmm * PQ - k2_678 * iS0YpPeHmAB * PQH
   with k1_678 = 250, k2_678 = 250
679. R679: S1YPeHmABmm + PQ <=> S1YPeHmAB + PQH
   rate = k1_679 * S1YPeHmABmm * PQ - k2_679 * S1YPeHmAB * PQH
   with k1_679 = 250, k2_679 = 250
680. R680: S1YpPeHmABmm + PQ <=> S1YpPeHmAB + PQH
   rate = k1_680 * S1YpPeHmABmm * PQ - k2_680 * S1YpPeHmAB * PQH
   with k1_680 = 250, k2_680 = 250
681. R681: iS1YpPeHmABmm + PQ <=> iS1YpPeHmAB + PQH
   rate = k1_681 * iS1YpPeHmABmm * PQ - k2_681 * iS1YpPeHmAB * PQH
   with k1_681 = 250, k2_681 = 250
682. R682: S2YPeHmABmm + PQ <=> S2YPeHmAB + PQH
   rate = k1_682 * S2YPeHmABmm * PQ - k2_682 * S2YPeHmAB * PQH
   with k1_682 = 250, k2_682 = 250
683. R683: S2YpPeHmABmm + PQ <=> S2YpPeHmAB + PQH
   rate = k1_683 * S2YpPeHmABmm * PQ - k2_683 * S2YpPeHmAB * PQH
   with k1_683 = 250, k2_683 = 250
684. R684: iS2YpPeHmABmm + PQ <=> iS2YpPeHmAB + PQH
   rate = k1_684 * iS2YpPeHmABmm * PQ - k2_684 * iS2YpPeHmAB * PQH
   with k1_684 = 250, k2_684 = 250
685. R685: S3YPeHmABmm + PQ <=> S3YPeHmAB + PQH
   rate = k1_685 * S3YPeHmABmm * PQ - k2_685 * S3YPeHmAB * PQH
   with k1_685 = 250, k2_685 = 250
686. R686: S3YpPeHmABmm + PQ <=> S3YpPeHmAB + PQH
   rate = k1_686 * S3YpPeHmABmm * PQ - k2_686 * S3YpPeHmAB * PQH
   with k1_686 = 250, k2_686 = 250
687. R687: iS3YpPeHmABmm + PQ <=> iS3YpPeHmAB + PQH
   rate = k1_687 * iS3YpPeHmABmm * PQ - k2_687 * iS3YpPeHmAB * PQH
   with k1_687 = 250, k2_687 = 250
688. R688: PQH <=> PQ
   rate = k1_688 * PQH - k2_688 * PQ
   with k1_688 = 10, k2_688 = 10
689. R689: S0YPpHAB <=> S0YpPHAB
   rate = k1_689 * S0YPpHAB - k2_689 * S0YpPHAB
   with k1_689 = 5e+07, k2_689 = 1.7e+06
690. R690: S0YPpHmAB <=> S0YpPHmAB
   rate = k1_690 * S0YPpHmAB - k2_690 * S0YpPHmAB
   with k1_690 = 5e+07, k2_690 = 1.7e+06
691. R691: S0YPpHAmB <=> S0YpPHAmB
   rate = k1_691 * S0YPpHAmB - k2_691 * S0YpPHAmB
   with k1_691 = 5e+07, k2_691 = 1.7e+06
692. R692: S0YPpHmAmB <=> S0YpPHmAmB
   rate = k1_692 * S0YPpHmAmB - k2_692 * S0YpPHmAmB
   with k1_692 = 5e+07, k2_692 = 1.7e+06
693. R693: S0YPpHABm <=> S0YpPHABm
   rate = k1_693 * S0YPpHABm - k2_693 * S0YpPHABm
   with k1_693 = 5e+07, k2_693 = 1.7e+06
694. R694: S0YPpHmABm <=> S0YpPHmABm
   rate = k1_694 * S0YPpHmABm - k2_694 * S0YpPHmABm
   with k1_694 = 5e+07, k2_694 = 1.7e+06
695. R695: S0YPpHAmBm <=> S0YpPHAmBm
   rate = k1_695 * S0YPpHAmBm - k2_695 * S0YpPHAmBm
   with k1_695 = 5e+07, k2_695 = 1.7e+06
696. R696: S0YPpHmAmBm <=> S0YpPHmAmBm
   rate = k1_696 * S0YPpHmAmBm - k2_696 * S0YpPHmAmBm
   with k1_696 = 5e+07, k2_696 = 1.7e+06
697. R697: S0YPpHABmm <=> S0YpPHABmm
   rate = k1_697 * S0YPpHABmm - k2_697 * S0YpPHABmm
   with k1_697 = 5e+07, k2_697 = 1.7e+06
698. R698: S0YPpHmABmm <=> S0YpPHmABmm
   rate = k1_698 * S0YPpHmABmm - k2_698 * S0YpPHmABmm
   with k1_698 = 5e+07, k2_698 = 1.7e+06
699. R699: S0YPpHAmBmm <=> S0YpPHAmBmm
   rate = k1_699 * S0YPpHAmBmm - k2_699 * S0YpPHAmBmm
   with k1_699 = 5e+07, k2_699 = 1.7e+06
700. R700: S0YPpHmAmBmm <=> S0YpPHmAmBmm
   rate = k1_700 * S0YPpHmAmBmm - k2_700 * S0YpPHmAmBmm
   with k1_700 = 5e+07, k2_700 = 1.7e+06
701. R701: S1YPpHAB <=> S1YpPHAB
   rate = k1_701 * S1YPpHAB - k2_701 * S1YpPHAB
   with k1_701 = 5e+07, k2_701 = 1.7e+06
702. R702: S1YPpHmAB <=> S1YpPHmAB
   rate = k1_702 * S1YPpHmAB - k2_702 * S1YpPHmAB
   with k1_702 = 5e+07, k2_702 = 1.7e+06
703. R703: S1YPpHAmB <=> S1YpPHAmB
   rate = k1_703 * S1YPpHAmB - k2_703 * S1YpPHAmB
   with k1_703 = 5e+07, k2_703 = 1.7e+06
704. R704: S1YPpHmAmB <=> S1YpPHmAmB
   rate = k1_704 * S1YPpHmAmB - k2_704 * S1YpPHmAmB
   with k1_704 = 5e+07, k2_704 = 1.7e+06
705. R705: S1YPpHABm <=> S1YpPHABm
   rate = k1_705 * S1YPpHABm - k2_705 * S1YpPHABm
   with k1_705 = 5e+07, k2_705 = 1.7e+06
706. R706: S1YPpHmABm <=> S1YpPHmABm
   rate = k1_706 * S1YPpHmABm - k2_706 * S1YpPHmABm
   with k1_706 = 5e+07, k2_706 = 1.7e+06
707. R707: S1YPpHAmBm <=> S1YpPHAmBm
   rate = k1_707 * S1YPpHAmBm - k2_707 * S1YpPHAmBm
   with k1_707 = 5e+07, k2_707 = 1.7e+06
708. R708: S1YPpHmAmBm <=> S1YpPHmAmBm
   rate = k1_708 * S1YPpHmAmBm - k2_708 * S1YpPHmAmBm
   with k1_708 = 5e+07, k2_708 = 1.7e+06
709. R709: S1YPpHABmm <=> S1YpPHABmm
   rate = k1_709 * S1YPpHABmm - k2_709 * S1YpPHABmm
   with k1_709 = 5e+07, k2_709 = 1.7e+06
710. R710: S1YPpHmABmm <=> S1YpPHmABmm
   rate = k1_710 * S1YPpHmABmm - k2_710 * S1YpPHmABmm
   with k1_710 = 5e+07, k2_710 = 1.7e+06
711. R711: S1YPpHAmBmm <=> S1YpPHAmBmm
   rate = k1_711 * S1YPpHAmBmm - k2_711 * S1YpPHAmBmm
   with k1_711 = 5e+07, k2_711 = 1.7e+06
712. R712: S1YPpHmAmBmm <=> S1YpPHmAmBmm
   rate = k1_712 * S1YPpHmAmBmm - k2_712 * S1YpPHmAmBmm
   with k1_712 = 5e+07, k2_712 = 1.7e+06
713. R713: S2YPpHAB <=> S2YpPHAB
   rate = k1_713 * S2YPpHAB - k2_713 * S2YpPHAB
   with k1_713 = 1.18e+07, k2_713 = 3.95e+06
714. R714: S2YPpHmAB <=> S2YpPHmAB
   rate = k1_714 * S2YPpHmAB - k2_714 * S2YpPHmAB
   with k1_714 = 1.18e+07, k2_714 = 3.95e+06
715. R715: S2YPpHAmB <=> S2YpPHAmB
   rate = k1_715 * S2YPpHAmB - k2_715 * S2YpPHAmB
   with k1_715 = 1.18e+07, k2_715 = 3.95e+06
716. R716: S2YPpHmAmB <=> S2YpPHmAmB
   rate = k1_716 * S2YPpHmAmB - k2_716 * S2YpPHmAmB
   with k1_716 = 1.18e+07, k2_716 = 3.95e+06
717. R717: S2YPpHABm <=> S2YpPHABm
   rate = k1_717 * S2YPpHABm - k2_717 * S2YpPHABm
   with k1_717 = 1.18e+07, k2_717 = 3.95e+06
718. R718: S2YPpHmABm <=> S2YpPHmABm
   rate = k1_718 * S2YPpHmABm - k2_718 * S2YpPHmABm
   with k1_718 = 1.18e+07, k2_718 = 3.95e+06
719. R719: S2YPpHAmBm <=> S2YpPHAmBm
   rate = k1_719 * S2YPpHAmBm - k2_719 * S2YpPHAmBm
   with k1_719 = 1.18e+07, k2_719 = 3.95e+06
720. R720: S2YPpHmAmBm <=> S2YpPHmAmBm
   rate = k1_720 * S2YPpHmAmBm - k2_720 * S2YpPHmAmBm
   with k1_720 = 1.18e+07, k2_720 = 3.95e+06
721. R721: S2YPpHABmm <=> S2YpPHABmm
   rate = k1_721 * S2YPpHABmm - k2_721 * S2YpPHABmm
   with k1_721 = 1.18e+07, k2_721 = 3.95e+06
722. R722: S2YPpHmABmm <=> S2YpPHmABmm
   rate = k1_722 * S2YPpHmABmm - k2_722 * S2YpPHmABmm
   with k1_722 = 1.18e+07, k2_722 = 3.95e+06
723. R723: S2YPpHAmBmm <=> S2YpPHAmBmm
   rate = k1_723 * S2YPpHAmBmm - k2_723 * S2YpPHAmBmm
   with k1_723 = 1.18e+07, k2_723 = 3.95e+06
724. R724: S2YPpHmAmBmm <=> S2YpPHmAmBmm
   rate = k1_724 * S2YPpHmAmBmm - k2_724 * S2YpPHmAmBmm
   with k1_724 = 1.18e+07, k2_724 = 3.95e+06
725. R725: S3YPpHAB <=> S3YpPHAB
   rate = k1_725 * S3YPpHAB - k2_725 * S3YpPHAB
   with k1_725 = 1.18e+07, k2_725 = 3.95e+06
726. R726: S3YPpHmAB <=> S3YpPHmAB
   rate = k1_726 * S3YPpHmAB - k2_726 * S3YpPHmAB
   with k1_726 = 1.18e+07, k2_726 = 3.95e+06
727. R727: S3YPpHAmB <=> S3YpPHAmB
   rate = k1_727 * S3YPpHAmB - k2_727 * S3YpPHAmB
   with k1_727 = 1.18e+07, k2_727 = 3.95e+06
728. R728: S3YPpHmAmB <=> S3YpPHmAmB
   rate = k1_728 * S3YPpHmAmB - k2_728 * S3YpPHmAmB
   with k1_728 = 1.18e+07, k2_728 = 3.95e+06
729. R729: S3YPpHABm <=> S3YpPHABm
   rate = k1_729 * S3YPpHABm - k2_729 * S3YpPHABm
   with k1_729 = 1.18e+07, k2_729 = 3.95e+06
730. R730: S3YPpHmABm <=> S3YpPHmABm
   rate = k1_730 * S3YPpHmABm - k2_730 * S3YpPHmABm
   with k1_730 = 1.18e+07, k2_730 = 3.95e+06
731. R731: S3YPpHAmBm <=> S3YpPHAmBm
   rate = k1_731 * S3YPpHAmBm - k2_731 * S3YpPHAmBm
   with k1_731 = 1.18e+07, k2_731 = 3.95e+06
732. R732: S3YPpHmAmBm <=> S3YpPHmAmBm
   rate = k1_732 * S3YPpHmAmBm - k2_732 * S3YpPHmAmBm
   with k1_732 = 1.18e+07, k2_732 = 3.95e+06
733. R733: S3YPpHABmm <=> S3YpPHABmm
   rate = k1_733 * S3YPpHABmm - k2_733 * S3YpPHABmm
   with k1_733 = 1.18e+07, k2_733 = 3.95e+06
734. R734: S3YPpHmABmm <=> S3YpPHmABmm
   rate = k1_734 * S3YPpHmABmm - k2_734 * S3YpPHmABmm
   with k1_734 = 1.18e+07, k2_734 = 3.95e+06
735. R735: S3YPpHAmBmm <=> S3YpPHAmBmm
   rate = k1_735 * S3YPpHAmBmm - k2_735 * S3YpPHAmBmm
   with k1_735 = 1.18e+07, k2_735 = 3.95e+06
736. R736: S3YPpHmAmBmm <=> S3YpPHmAmBmm
   rate = k1_736 * S3YPpHmAmBmm - k2_736 * S3YpPHmAmBmm
   with k1_736 = 1.18e+07, k2_736 = 3.95e+06
737. R737: S0YpPHAB <=> iS0YpPHAB
   rate = k1_737 * S0YpPHAB - k2_737 * iS0YpPHAB
   with k1_737 = 1.5e+06, k2_737 = 0
738. R738: S0YpPHmAB <=> iS0YpPHmAB
   rate = k1_738 * S0YpPHmAB - k2_738 * iS0YpPHmAB
   with k1_738 = 1.5e+06, k2_738 = 0
739. R739: S0YpPHAmB <=> iS0YpPHAmB
   rate = k1_739 * S0YpPHAmB - k2_739 * iS0YpPHAmB
   with k1_739 = 1.5e+06, k2_739 = 0
740. R740: S0YpPHmAmB <=> iS0YpPHmAmB
   rate = k1_740 * S0YpPHmAmB - k2_740 * iS0YpPHmAmB
   with k1_740 = 1.5e+06, k2_740 = 0
741. R741: S0YpPHABm <=> iS0YpPHABm
   rate = k1_741 * S0YpPHABm - k2_741 * iS0YpPHABm
   with k1_741 = 1.5e+06, k2_741 = 0
742. R742: S0YpPHmABm <=> iS0YpPHmABm
   rate = k1_742 * S0YpPHmABm - k2_742 * iS0YpPHmABm
   with k1_742 = 1.5e+06, k2_742 = 0
743. R743: S0YpPHAmBm <=> iS0YpPHAmBm
   rate = k1_743 * S0YpPHAmBm - k2_743 * iS0YpPHAmBm
   with k1_743 = 1.5e+06, k2_743 = 0
744. R744: S0YpPHmAmBm <=> iS0YpPHmAmBm
   rate = k1_744 * S0YpPHmAmBm - k2_744 * iS0YpPHmAmBm
   with k1_744 = 1.5e+06, k2_744 = 0
745. R745: S0YpPHABmm <=> iS0YpPHABmm
   rate = k1_745 * S0YpPHABmm - k2_745 * iS0YpPHABmm
   with k1_745 = 1.5e+06, k2_745 = 0
746. R746: S0YpPHmABmm <=> iS0YpPHmABmm
   rate = k1_746 * S0YpPHmABmm - k2_746 * iS0YpPHmABmm
   with k1_746 = 1.5e+06, k2_746 = 0
747. R747: S0YpPHAmBmm <=> iS0YpPHAmBmm
   rate = k1_747 * S0YpPHAmBmm - k2_747 * iS0YpPHAmBmm
   with k1_747 = 1.5e+06, k2_747 = 0
748. R748: S0YpPHmAmBmm <=> iS0YpPHmAmBmm
   rate = k1_748 * S0YpPHmAmBmm - k2_748 * iS0YpPHmAmBmm
   with k1_748 = 1.5e+06, k2_748 = 0
749. R749: S1YpPHAB <=> iS1YpPHAB
   rate = k1_749 * S1YpPHAB - k2_749 * iS1YpPHAB
   with k1_749 = 1.5e+06, k2_749 = 0
750. R750: S1YpPHmAB <=> iS1YpPHmAB
   rate = k1_750 * S1YpPHmAB - k2_750 * iS1YpPHmAB
   with k1_750 = 1.5e+06, k2_750 = 0
751. R751: S1YpPHAmB <=> iS1YpPHAmB
   rate = k1_751 * S1YpPHAmB - k2_751 * iS1YpPHAmB
   with k1_751 = 1.5e+06, k2_751 = 0
752. R752: S1YpPHmAmB <=> iS1YpPHmAmB
   rate = k1_752 * S1YpPHmAmB - k2_752 * iS1YpPHmAmB
   with k1_752 = 1.5e+06, k2_752 = 0
753. R753: S1YpPHABm <=> iS1YpPHABm
   rate = k1_753 * S1YpPHABm - k2_753 * iS1YpPHABm
   with k1_753 = 1.5e+06, k2_753 = 0
754. R754: S1YpPHmABm <=> iS1YpPHmABm
   rate = k1_754 * S1YpPHmABm - k2_754 * iS1YpPHmABm
   with k1_754 = 1.5e+06, k2_754 = 0
755. R755: S1YpPHAmBm <=> iS1YpPHAmBm
   rate = k1_755 * S1YpPHAmBm - k2_755 * iS1YpPHAmBm
   with k1_755 = 1.5e+06, k2_755 = 0
756. R756: S1YpPHmAmBm <=> iS1YpPHmAmBm
   rate = k1_756 * S1YpPHmAmBm - k2_756 * iS1YpPHmAmBm
   with k1_756 = 1.5e+06, k2_756 = 0
757. R757: S1YpPHABmm <=> iS1YpPHABmm
   rate = k1_757 * S1YpPHABmm - k2_757 * iS1YpPHABmm
   with k1_757 = 1.5e+06, k2_757 = 0
758. R758: S1YpPHmABmm <=> iS1YpPHmABmm
   rate = k1_758 * S1YpPHmABmm - k2_758 * iS1YpPHmABmm
   with k1_758 = 1.5e+06, k2_758 = 0
759. R759: S1YpPHAmBmm <=> iS1YpPHAmBmm
   rate = k1_759 * S1YpPHAmBmm - k2_759 * iS1YpPHAmBmm
   with k1_759 = 1.5e+06, k2_759 = 0
760. R760: S1YpPHmAmBmm <=> iS1YpPHmAmBmm
   rate = k1_760 * S1YpPHmAmBmm - k2_760 * iS1YpPHmAmBmm
   with k1_760 = 1.5e+06, k2_760 = 0
761. R761: S2YpPHAB <=> iS2YpPHAB
   rate = k1_761 * S2YpPHAB - k2_761 * iS2YpPHAB
   with k1_761 = 1.5e+06, k2_761 = 0
762. R762: S2YpPHmAB <=> iS2YpPHmAB
   rate = k1_762 * S2YpPHmAB - k2_762 * iS2YpPHmAB
   with k1_762 = 1.5e+06, k2_762 = 0
763. R763: S2YpPHAmB <=> iS2YpPHAmB
   rate = k1_763 * S2YpPHAmB - k2_763 * iS2YpPHAmB
   with k1_763 = 1.5e+06, k2_763 = 0
764. R764: S2YpPHmAmB <=> iS2YpPHmAmB
   rate = k1_764 * S2YpPHmAmB - k2_764 * iS2YpPHmAmB
   with k1_764 = 1.5e+06, k2_764 = 0
765. R765: S2YpPHABm <=> iS2YpPHABm
   rate = k1_765 * S2YpPHABm - k2_765 * iS2YpPHABm
   with k1_765 = 1.5e+06, k2_765 = 0
766. R766: S2YpPHmABm <=> iS2YpPHmABm
   rate = k1_766 * S2YpPHmABm - k2_766 * iS2YpPHmABm
   with k1_766 = 1.5e+06, k2_766 = 0
767. R767: S2YpPHAmBm <=> iS2YpPHAmBm
   rate = k1_767 * S2YpPHAmBm - k2_767 * iS2YpPHAmBm
   with k1_767 = 1.5e+06, k2_767 = 0
768. R768: S2YpPHmAmBm <=> iS2YpPHmAmBm
   rate = k1_768 * S2YpPHmAmBm - k2_768 * iS2YpPHmAmBm
   with k1_768 = 1.5e+06, k2_768 = 0
769. R769: S2YpPHABmm <=> iS2YpPHABmm
   rate = k1_769 * S2YpPHABmm - k2_769 * iS2YpPHABmm
   with k1_769 = 1.5e+06, k2_769 = 0
770. R770: S2YpPHmABmm <=> iS2YpPHmABmm
   rate = k1_770 * S2YpPHmABmm - k2_770 * iS2YpPHmABmm
   with k1_770 = 1.5e+06, k2_770 = 0
771. R771: S2YpPHAmBmm <=> iS2YpPHAmBmm
   rate = k1_771 * S2YpPHAmBmm - k2_771 * iS2YpPHAmBmm
   with k1_771 = 1.5e+06, k2_771 = 0
772. R772: S2YpPHmAmBmm <=> iS2YpPHmAmBmm
   rate = k1_772 * S2YpPHmAmBmm - k2_772 * iS2YpPHmAmBmm
   with k1_772 = 1.5e+06, k2_772 = 0
773. R773: S3YpPHAB <=> iS3YpPHAB
   rate = k1_773 * S3YpPHAB - k2_773 * iS3YpPHAB
   with k1_773 = 1.5e+06, k2_773 = 0
774. R774: S3YpPHmAB <=> iS3YpPHmAB
   rate = k1_774 * S3YpPHmAB - k2_774 * iS3YpPHmAB
   with k1_774 = 1.5e+06, k2_774 = 0
775. R775: S3YpPHAmB <=> iS3YpPHAmB
   rate = k1_775 * S3YpPHAmB - k2_775 * iS3YpPHAmB
   with k1_775 = 1.5e+06, k2_775 = 0
776. R776: S3YpPHmAmB <=> iS3YpPHmAmB
   rate = k1_776 * S3YpPHmAmB - k2_776 * iS3YpPHmAmB
   with k1_776 = 1.5e+06, k2_776 = 0
777. R777: S3YpPHABm <=> iS3YpPHABm
   rate = k1_777 * S3YpPHABm - k2_777 * iS3YpPHABm
   with k1_777 = 1.5e+06, k2_777 = 0
778. R778: S3YpPHmABm <=> iS3YpPHmABm
   rate = k1_778 * S3YpPHmABm - k2_778 * iS3YpPHmABm
   with k1_778 = 1.5e+06, k2_778 = 0
779. R779: S3YpPHAmBm <=> iS3YpPHAmBm
   rate = k1_779 * S3YpPHAmBm - k2_779 * iS3YpPHAmBm
   with k1_779 = 1.5e+06, k2_779 = 0
780. R780: S3YpPHmAmBm <=> iS3YpPHmAmBm
   rate = k1_780 * S3YpPHmAmBm - k2_780 * iS3YpPHmAmBm
   with k1_780 = 1.5e+06, k2_780 = 0
781. R781: S3YpPHABmm <=> iS3YpPHABmm
   rate = k1_781 * S3YpPHABmm - k2_781 * iS3YpPHABmm
   with k1_781 = 1.5e+06, k2_781 = 0
782. R782: S3YpPHmABmm <=> iS3YpPHmABmm
   rate = k1_782 * S3YpPHmABmm - k2_782 * iS3YpPHmABmm
   with k1_782 = 1.5e+06, k2_782 = 0
783. R783: S3YpPHAmBmm <=> iS3YpPHAmBmm
   rate = k1_783 * S3YpPHAmBmm - k2_783 * iS3YpPHAmBmm
   with k1_783 = 1.5e+06, k2_783 = 0
784. R784: S3YpPHmAmBmm <=> iS3YpPHmAmBmm
   rate = k1_784 * S3YpPHmAmBmm - k2_784 * iS3YpPHmAmBmm
   with k1_784 = 1.5e+06, k2_784 = 0
785. R785: iS0YpPHAB <=> S1YPHAB
   rate = k1_785 * iS0YpPHAB - k2_785 * S1YPHAB
   with k1_785 = 20000, k2_785 = 0
786. R786: iS0YpPHmAB <=> S1YPHmAB
   rate = k1_786 * iS0YpPHmAB - k2_786 * S1YPHmAB
   with k1_786 = 20000, k2_786 = 0
787. R787: iS0YpPHAmB <=> S1YPHAmB
   rate = k1_787 * iS0YpPHAmB - k2_787 * S1YPHAmB
   with k1_787 = 20000, k2_787 = 0
788. R788: iS0YpPHmAmB <=> S1YPHmAmB
   rate = k1_788 * iS0YpPHmAmB - k2_788 * S1YPHmAmB
   with k1_788 = 20000, k2_788 = 0
789. R789: iS0YpPHABm <=> S1YPHABm
   rate = k1_789 * iS0YpPHABm - k2_789 * S1YPHABm
   with k1_789 = 20000, k2_789 = 0
790. R790: iS0YpPHmABm <=> S1YPHmABm
   rate = k1_790 * iS0YpPHmABm - k2_790 * S1YPHmABm
   with k1_790 = 20000, k2_790 = 0
791. R791: iS0YpPHAmBm <=> S1YPHAmBm
   rate = k1_791 * iS0YpPHAmBm - k2_791 * S1YPHAmBm
   with k1_791 = 20000, k2_791 = 0
792. R792: iS0YpPHmAmBm <=> S1YPHmAmBm
   rate = k1_792 * iS0YpPHmAmBm - k2_792 * S1YPHmAmBm
   with k1_792 = 20000, k2_792 = 0
793. R793: iS0YpPHABmm <=> S1YPHABmm
   rate = k1_793 * iS0YpPHABmm - k2_793 * S1YPHABmm
   with k1_793 = 20000, k2_793 = 0
794. R794: iS0YpPHmABmm <=> S1YPHmABmm
   rate = k1_794 * iS0YpPHmABmm - k2_794 * S1YPHmABmm
   with k1_794 = 20000, k2_794 = 0
795. R795: iS0YpPHAmBmm <=> S1YPHAmBmm
   rate = k1_795 * iS0YpPHAmBmm - k2_795 * S1YPHAmBmm
   with k1_795 = 20000, k2_795 = 0
796. R796: iS0YpPHmAmBmm <=> S1YPHmAmBmm
   rate = k1_796 * iS0YpPHmAmBmm - k2_796 * S1YPHmAmBmm
   with k1_796 = 20000, k2_796 = 0
797. R797: iS1YpPHAB <=> S2YPHAB
   rate = k1_797 * iS1YpPHAB - k2_797 * S2YPHAB
   with k1_797 = 10000, k2_797 = 0
798. R798: iS1YpPHmAB <=> S2YPHmAB
   rate = k1_798 * iS1YpPHmAB - k2_798 * S2YPHmAB
   with k1_798 = 10000, k2_798 = 0
799. R799: iS1YpPHAmB <=> S2YPHAmB
   rate = k1_799 * iS1YpPHAmB - k2_799 * S2YPHAmB
   with k1_799 = 10000, k2_799 = 0
800. R800: iS1YpPHmAmB <=> S2YPHmAmB
   rate = k1_800 * iS1YpPHmAmB - k2_800 * S2YPHmAmB
   with k1_800 = 10000, k2_800 = 0
801. R801: iS1YpPHABm <=> S2YPHABm
   rate = k1_801 * iS1YpPHABm - k2_801 * S2YPHABm
   with k1_801 = 10000, k2_801 = 0
802. R802: iS1YpPHmABm <=> S2YPHmABm
   rate = k1_802 * iS1YpPHmABm - k2_802 * S2YPHmABm
   with k1_802 = 10000, k2_802 = 0
803. R803: iS1YpPHAmBm <=> S2YPHAmBm
   rate = k1_803 * iS1YpPHAmBm - k2_803 * S2YPHAmBm
   with k1_803 = 10000, k2_803 = 0
804. R804: iS1YpPHmAmBm <=> S2YPHmAmBm
   rate = k1_804 * iS1YpPHmAmBm - k2_804 * S2YPHmAmBm
   with k1_804 = 10000, k2_804 = 0
805. R805: iS1YpPHABmm <=> S2YPHABmm
   rate = k1_805 * iS1YpPHABmm - k2_805 * S2YPHABmm
   with k1_805 = 10000, k2_805 = 0
806. R806: iS1YpPHmABmm <=> S2YPHmABmm
   rate = k1_806 * iS1YpPHmABmm - k2_806 * S2YPHmABmm
   with k1_806 = 10000, k2_806 = 0
807. R807: iS1YpPHAmBmm <=> S2YPHAmBmm
   rate = k1_807 * iS1YpPHAmBmm - k2_807 * S2YPHAmBmm
   with k1_807 = 10000, k2_807 = 0
808. R808: iS1YpPHmAmBmm <=> S2YPHmAmBmm
   rate = k1_808 * iS1YpPHmAmBmm - k2_808 * S2YPHmAmBmm
   with k1_808 = 10000, k2_808 = 0
809. R809: iS2YpPHAB <=> S3YPHAB
   rate = k1_809 * iS2YpPHAB - k2_809 * S3YPHAB
   with k1_809 = 3330, k2_809 = 0
810. R810: iS2YpPHmAB <=> S3YPHmAB
   rate = k1_810 * iS2YpPHmAB - k2_810 * S3YPHmAB
   with k1_810 = 3330, k2_810 = 0
811. R811: iS2YpPHAmB <=> S3YPHAmB
   rate = k1_811 * iS2YpPHAmB - k2_811 * S3YPHAmB
   with k1_811 = 3330, k2_811 = 0
812. R812: iS2YpPHmAmB <=> S3YPHmAmB
   rate = k1_812 * iS2YpPHmAmB - k2_812 * S3YPHmAmB
   with k1_812 = 3330, k2_812 = 0
813. R813: iS2YpPHABm <=> S3YPHABm
   rate = k1_813 * iS2YpPHABm - k2_813 * S3YPHABm
   with k1_813 = 3330, k2_813 = 0
814. R814: iS2YpPHmABm <=> S3YPHmABm
   rate = k1_814 * iS2YpPHmABm - k2_814 * S3YPHmABm
   with k1_814 = 3330, k2_814 = 0
815. R815: iS2YpPHAmBm <=> S3YPHAmBm
   rate = k1_815 * iS2YpPHAmBm - k2_815 * S3YPHAmBm
   with k1_815 = 3330, k2_815 = 0
816. R816: iS2YpPHmAmBm <=> S3YPHmAmBm
   rate = k1_816 * iS2YpPHmAmBm - k2_816 * S3YPHmAmBm
   with k1_816 = 3330, k2_816 = 0
817. R817: iS2YpPHABmm <=> S3YPHABmm
   rate = k1_817 * iS2YpPHABmm - k2_817 * S3YPHABmm
   with k1_817 = 3330, k2_817 = 0
818. R818: iS2YpPHmABmm <=> S3YPHmABmm
   rate = k1_818 * iS2YpPHmABmm - k2_818 * S3YPHmABmm
   with k1_818 = 3330, k2_818 = 0
819. R819: iS2YpPHAmBmm <=> S3YPHAmBmm
   rate = k1_819 * iS2YpPHAmBmm - k2_819 * S3YPHAmBmm
   with k1_819 = 3330, k2_819 = 0
820. R820: iS2YpPHmAmBmm <=> S3YPHmAmBmm
   rate = k1_820 * iS2YpPHmAmBmm - k2_820 * S3YPHmAmBmm
   with k1_820 = 3330, k2_820 = 0
821. R821: iS3YpPHAB <=> S0YPHAB
   rate = k1_821 * iS3YpPHAB - k2_821 * S0YPHAB
   with k1_821 = 1000, k2_821 = 0
822. R822: iS3YpPHmAB <=> S0YPHmAB
   rate = k1_822 * iS3YpPHmAB - k2_822 * S0YPHmAB
   with k1_822 = 1000, k2_822 = 0
823. R823: iS3YpPHAmB <=> S0YPHAmB
   rate = k1_823 * iS3YpPHAmB - k2_823 * S0YPHAmB
   with k1_823 = 1000, k2_823 = 0
824. R824: iS3YpPHmAmB <=> S0YPHmAmB
   rate = k1_824 * iS3YpPHmAmB - k2_824 * S0YPHmAmB
   with k1_824 = 1000, k2_824 = 0
825. R825: iS3YpPHABm <=> S0YPHABm
   rate = k1_825 * iS3YpPHABm - k2_825 * S0YPHABm
   with k1_825 = 1000, k2_825 = 0
826. R826: iS3YpPHmABm <=> S0YPHmABm
   rate = k1_826 * iS3YpPHmABm - k2_826 * S0YPHmABm
   with k1_826 = 1000, k2_826 = 0
827. R827: iS3YpPHAmBm <=> S0YPHAmBm
   rate = k1_827 * iS3YpPHAmBm - k2_827 * S0YPHAmBm
   with k1_827 = 1000, k2_827 = 0
828. R828: iS3YpPHmAmBm <=> S0YPHmAmBm
   rate = k1_828 * iS3YpPHmAmBm - k2_828 * S0YPHmAmBm
   with k1_828 = 1000, k2_828 = 0
829. R829: iS3YpPHABmm <=> S0YPHABmm
   rate = k1_829 * iS3YpPHABmm - k2_829 * S0YPHABmm
   with k1_829 = 1000, k2_829 = 0
830. R830: iS3YpPHmABmm <=> S0YPHmABmm
   rate = k1_830 * iS3YpPHmABmm - k2_830 * S0YPHmABmm
   with k1_830 = 1000, k2_830 = 0
831. R831: iS3YpPHAmBmm <=> S0YPHAmBmm
   rate = k1_831 * iS3YpPHAmBmm - k2_831 * S0YPHAmBmm
   with k1_831 = 1000, k2_831 = 0
832. R832: iS3YpPHmAmBmm <=> S0YPHmAmBmm
   rate = k1_832 * iS3YpPHmAmBmm - k2_832 * S0YPHmAmBmm
   with k1_832 = 1000, k2_832 = 0
833. R833: S3YPHAB + YD <=> S2YPHAB + YDox
   rate = k1_833 * S3YPHAB * YD - k2_833 * S2YPHAB * YDox
   with k1_833 = 1.25, k2_833 = 0
834. R834: S3YPHAmB + YD <=> S2YPHAmB + YDox
   rate = k1_834 * S3YPHAmB * YD - k2_834 * S2YPHAmB * YDox
   with k1_834 = 1.25, k2_834 = 0
835. R835: S3YPHABm + YD <=> S2YPHABm + YDox
   rate = k1_835 * S3YPHABm * YD - k2_835 * S2YPHABm * YDox
   with k1_835 = 1.25, k2_835 = 0
836. R836: S3YPHAmBm + YD <=> S2YPHAmBm + YDox
   rate = k1_836 * S3YPHAmBm * YD - k2_836 * S2YPHAmBm * YDox
   with k1_836 = 1.25, k2_836 = 0
837. R837: S3YPHABmm + YD <=> S2YPHABmm + YDox
   rate = k1_837 * S3YPHABmm * YD - k2_837 * S2YPHABmm * YDox
   with k1_837 = 1.25, k2_837 = 0
838. R838: S3YPHAmBmm + YD <=> S2YPHAmBmm + YDox
   rate = k1_838 * S3YPHAmBmm * YD - k2_838 * S2YPHAmBmm * YDox
   with k1_838 = 1.25, k2_838 = 0
839. R839: S2YPHAB + YD <=> S1YPHAB + YDox
   rate = k1_839 * S2YPHAB * YD - k2_839 * S1YPHAB * YDox
   with k1_839 = 2.14, k2_839 = 0
840. R840: S2YPHAmB + YD <=> S1YPHAmB + YDox
   rate = k1_840 * S2YPHAmB * YD - k2_840 * S1YPHAmB * YDox
   with k1_840 = 2.14, k2_840 = 0
841. R841: S2YPHABm + YD <=> S1YPHABm + YDox
   rate = k1_841 * S2YPHABm * YD - k2_841 * S1YPHABm * YDox
   with k1_841 = 2.14, k2_841 = 0
842. R842: S2YPHAmBm + YD <=> S1YPHAmBm + YDox
   rate = k1_842 * S2YPHAmBm * YD - k2_842 * S1YPHAmBm * YDox
   with k1_842 = 2.14, k2_842 = 0
843. R843: S2YPHABmm + YD <=> S1YPHABmm + YDox
   rate = k1_843 * S2YPHABmm * YD - k2_843 * S1YPHABmm * YDox
   with k1_843 = 2.14, k2_843 = 0
844. R844: S2YPHAmBmm + YD <=> S1YPHAmBmm + YDox
   rate = k1_844 * S2YPHAmBmm * YD - k2_844 * S1YPHAmBmm * YDox
   with k1_844 = 2.14, k2_844 = 0
845. R845: S0YPHAB + YDox <=> S1YPHAB + YD
   rate = k1_845 * S0YPHAB * YDox - k2_845 * S1YPHAB * YD
   with k1_845 = 0.00037, k2_845 = 0
846. R846: S0YPHAmB + YDox <=> S1YPHAmB + YD
   rate = k1_846 * S0YPHAmB * YDox - k2_846 * S1YPHAmB * YD
   with k1_846 = 0.00037, k2_846 = 0
847. R847: S0YPHABm + YDox <=> S1YPHABm + YD
   rate = k1_847 * S0YPHABm * YDox - k2_847 * S1YPHABm * YD
   with k1_847 = 0.00037, k2_847 = 0
848. R848: S0YPHAmBm + YDox <=> S1YPHAmBm + YD
   rate = k1_848 * S0YPHAmBm * YDox - k2_848 * S1YPHAmBm * YD
   with k1_848 = 0.00037, k2_848 = 0
849. R849: S0YPHABmm + YDox <=> S1YPHABmm + YD
   rate = k1_849 * S0YPHABmm * YDox - k2_849 * S1YPHABmm * YD
   with k1_849 = 0.00037, k2_849 = 0
850. R850: S0YPHAmBmm + YDox <=> S1YPHAmBmm + YD
   rate = k1_850 * S0YPHAmBmm * YDox - k2_850 * S1YPHAmBmm * YD
   with k1_850 = 0.00037, k2_850 = 0

This is Jablonsky2008_kinetic_model_of_monomeric_PSII (BioModels MODEL3631586579).

Publication: PMID 18845578

This is a kinetic model of the monomeric photosystem II (PSII).
The model is partially based on the earlier model used for simulation of the flash-induced period-four damped oscillation of oxygen evolution and chlorophyll fluorescence (Jablonsky J and Lazar D (2008) Biophys J, 94: 2725-2736 pubmedID: 18178650 ). For short description of reactions and initial concentrations, see the notes in the model file. For explanation of the value of the rate constants, see: Lazar D (2003) J. theor. Biol. 220:469-503 pubmedID: 12623282 ; Jablonsky J and Lazar D, 2008 Biophys J, 94: 2725-2736 pubmedID: 18178650 and Jablonsky, Susila and Lazar, 2008, DOI: 10.1093/bioinformatics/btn530 pubmedID: 18845578 ).
The oxygen signal in the model is defined as a maximum of the sum of concentrations of the model forms in the iS3Yp-state (handled in MATLAB). This version of model cannot be used for simulation of the chlorophyll fluorescence because for simplicity the reactions behind the loss of excited state are not considered.
The meaning of the particular letters in the model is as follows: P – P680 (special chlorophyll pair), H – pheophytin, A – QA (the first quinone electron acceptor), B – QB (the second quinone electron acceptor), PQ – oxidized plastoquinone molecules in the PQ pool, PQH – reduced and protonated PQ molecules in the PQ pool, Y/Yp – reduced/oxidized state of tyrosine 161-D1, YD/YDox – reduced/oxidized state of tyrosine 160-D2, Sn (n = 0, 1, 2, 3) – the S-states of oxygen evolving complex (OEC), iSn (n = 0, 1, 2, 3) – the intermediate S-states of OEC.
All reactions describing electron transport through PSII entered into the model are assumed to be first order reactions with respect to one reactant and are defined as mass action reactions. This approach enables to consider D1-Y161 (YZ) and oxygen evolving complex (OEC) as the integral parts of the PSII, in contrary of the multi-units PSII model (Jablonsky and Lazar, 2008, Biophys J, 94: 2725-2736 pubmedID: 18178650 ) or model of dimeric PSII (Jablonsky, Susila and Lazar, 2008, DOI: 10.1093/bioinformatics/btn530).
initial conditions:
S1=100%,
YDox=89%
PHABm = 0.25
PHAB = 0.75
list of reactions:
R1-R144 ... excitation
R145- R180... charge separation_open
R181- R216... charge separation_closed
R217-R324 ... charge stabilisation
R325-R360 ... recombination PpHm (P680+pheophytin-)
R361-R396... recombination PpAm (P680+QA-)
R397-R399 ... recombination S2Am (S2-state of OEC and QA-)
R400-R471 ... electron transfer from QA to QB
R472-R543 ... electron transfer from QA to QB-
R544-R687 ... exchange of double reduced QB by free plastoquinone molecule from the PQ pool
R688 ... Ox/red PQ and PQH
R689-R700 ... reduction of Pp by Yz in S0
R701-R712 ... reduction of Pp by Yz in S1
R713-R724 ... reduction of Pp by Yz in S2
R725-R736 ... reduction of Pp by Yz in S3
R737-R784 ... formation of the intermediated S-states iS0,1,2, 3
R785-R832 ... electron donation from OEC to YZox during the S0->S1, S1->S2, S2->S3, S3->S0 transitions (Kok cycle)
R833-R850 ... YD oxidation by S3/S2 state of OEC; YDox reduction by S0 state of OEC (part 5 of 5)